Protein ubiquitination in Pyricularia oryzae (strain 70-15 / ATCC MYA-4617 / FGSC 8958) (Rice blast fungus) (Magnaporthe oryzae)

Class: Protein modification

Member: Ubiquitin-conjugating enzyme E2-16 kDa, gene UBC1, UniProt Q9UVR2, EC 2.3.2.23
  S-ubiquitinyl-[E1 ubiquitin-activating enzyme]-L-cysteine + [E2 ubiquitin-conjugating enzyme]-L-cysteine = [E1 ubiquitin-activating enzyme]-L-cysteine + S-ubiquitinyl-[E2 ubiquitin-conjugating enzyme]-L-cysteine.
  Function: Catalyzes the covalent attachment of ubiquitin to other proteins.
  Evidence for the pathway: by sequence model
